(4R)-4-(hydroxymethyl)-3-(6-methyloctanoyl)oxolan-2-one (cpd31527) in ModelSEED biochemistry

formula C14H24O4, charge 0, mass 256.341; SMILES CCC(C)CCCCC(=O)[C@@H]1C(=O)OC[C@H]1CO; InChIKey DFBWFOZIGDUPAL-LIXJUXSLSA-N

Synonyms: 6-dehydro-SCB3

MetaCyc CPD-19948

Formed in:
- NADP + (3R,4R)-3-[(1R)-1-hydroxy-6-methyloctyl]-4-(hydroxymethyl)oxolan-2-one <=> NADPH + H+ + (4R)-4-(hydroxymethyl)-3-(6-methyloctanoyl)oxolan-2-one (rxn44018)
- H2O + [(3S)-4-(6-methyloctanoyl)-5-oxooxolan-3-yl]methyl phosphate => Phosphate + (4R)-4-(hydroxymethyl)-3-(6-methyloctanoyl)oxolan-2-one (rxn48527)